Drug: Metaxalone (USP/INN)
KEGG drug D00773
Also called: Skelaxin (TN)

## Properties
  Formula: C12H15NO3
  Exact mass: 221.1052
  Mol weight: 221.25

## Efficacy
  Skeletal muscle relaxant

## Products
  METAXALONE (A-S Medication Solutions), METAXALONE (A-S Medication Solutions), METAXALONE (Actavis Pharma), METAXALONE (Advanced Rx Pharmacy of Tennessee), METAXALONE (Advanced Rx Pharmacy of Tennessee), METAXALONE (Advanced Rx of Tennessee), METAXALONE (Advanced Rx of Tennessee), METAXALONE (American Health Packaging), METAXALONE (Amneal Pharmaceuticals LLC), METAXALONE (Amneal Pharmaceuticals of New York LLC), METAXALONE (Amneal Pharmaceuticals of New York LLC), METAXALONE (Asclemed USA), METAXALONE (Asclemed USA), METAXALONE (AvPAK), METAXALONE (BluePoint Laboratories), METAXALONE (Bryant Ranch Prepack), METAXALONE (Bryant Ranch Prepack), METAXALONE (Bryant Ranch Prepack), METAXALONE (Bryant Ranch Prepack), METAXALONE (Bryant Ranch Prepack), METAXALONE (Bryant Ranch Prepack), METAXALONE (CIPLA USA), METAXALONE (DIRECT RX), METAXALONE (Doc Rx), METAXALONE (Doc Rx), METAXALONE (Dr. Reddy's Laboratories Limited), METAXALONE (Lannett Company), METAXALONE (Major Pharmaceuticals), METAXALONE (Misemer Pharmaceuticals), METAXALONE (Northwind Pharmaceuticals), METAXALONE (Northwind Pharmaceuticals), METAXALONE (PD-Rx Pharmaceuticals), METAXALONE (PHOENIX RX LLC), METAXALONE (Preferred Pharmaceuticals), METAXALONE (Preferred Pharmaceuticals), METAXALONE (Preferred Pharmaceuticals), METAXALONE (Proficient Rx LP), METAXALONE (Proficient Rx LP), METAXALONE (Proficient Rx LP), METAXALONE (Proficient Rx LP), METAXALONE (Quality Care Products), METAXALONE (REMEDYREPACK), METAXALONE (ScieGen Pharmaceuticals), METAXALONE (Sportpharm), METAXALONE (St. Mary's Medical Park Pharmacy), METAXALONE (St. Mary's Medical Park Pharmacy)

## Classification
  USP drug classification > Skeletal Muscle Relaxants > Metaxalone

## Comment
  Same as: C07934
  Product: D00773<US>

## Cross-references
  CAS: 1665-48-1
  PubChem: 7847838
  LigandBox: D00773
  NIKKAJI: J7.549C
